A Mitogen-Activated Protein Kinase Pathway Essential for Mating and Contributing to Vegetative Growth
A Mitogen-Activated Protein Kinase Pathway Essential for Mating and Contributing to Vegetative Growth in Neurospora crassa. Dan Li, et al. Genetics. 2005 Jul;170(3):1091-1104. PMC1451179, F6

Model for MAP kinase pathway regulation of gene expression and development. (A) The cAMP-signaling pathway may regulate the mak-2-related MAP kinase pathway to control aerial development or the two pathways may act independently. (B) Conidiophore development is repressed by the cAMP pathway directly or by its effect on the MAK-2 pathway. On the basis of microarray and enhanced conidiation of the mutants, MAK-2 exerts a stronger effect than PP-1 and MAK-2 may act through PP-1 and another (?) factor to repress conidiation. (C) Protoperithecial development and ascospore lethality depend on the MAK-2 pathway and is independent of cAMP signaling.

Candidate Homo sapiens genes, from OCR of the figure and alias matching: MAP2K4, CR1, MAPK9, MAP2K5, MAP2K6, MAP2K7, MAPK11, PRKACA, MAP2K3, PRKAR1B, MAPK12, MAPK8, MAPK14, PRKAR1A, MAPK3, PRKACG, PRKAR2A, MAPK1, PRKACB, PRKAR2B, MAPK13, MAPK10
